sanguinarine
Danio rerio, Comparative Toxicogenomics Database, MeSH C005705

Sanguinarine results in decreased expression of mRNA:
- bcl2a, ctnnb1, mcl1b, nfe2l2a, nqo1, pink1, prkn, sod1, wnt3a, wnt5a, wnt8a (PMID 34252508)

Sanguinarine results in increased expression of mRNA:
- baxa, casp3a, keap1a (PMID 34252508)

Sanguinarine results in decreased activity of protein:
- cat (PMID 34252508)

Effects on cell and tissue processes:
- sanguinarine results in increased apoptotic process, in Embryo, Nonmammalian, Body Regions (PMID 34252508)
- sanguinarine affects embryo development, in Embryo, Nonmammalian (PMID 34252508)
- [sanguinarine affects embryo development] which affects heart development, in Embryo, Nonmammalian, Pericardium (PMID 34252508)
- [sanguinarine affects embryo development] which affects liver development, in Embryo, Nonmammalian, Liver (PMID 34252508)
- [sanguinarine affects embryo development] which affects nervous system development, in Embryo, Nonmammalian, Nervous System (PMID 34252508)
- sanguinarine results in decreased hatching, in Embryo, Nonmammalian (PMID 34252508)
- sanguinarine affects lipid catabolic process, in Embryo, Nonmammalian (PMID 34252508)
- [sanguinarine affects lipid catabolic process] which results in increased abundance of Malondialdehyde, in Embryo, Nonmammalian (PMID 34252508)
- sanguinarine results in decreased locomotion involved in locomotory behavior, in Embryo, Nonmammalian (PMID 34252508)
- sanguinarine affects reactive oxygen species metabolic process, in Embryo, Nonmammalian (PMID 34252508)
- [sanguinarine affects reactive oxygen species metabolic process] which results in increased abundance of Reactive Oxygen Species, in Embryo, Nonmammalian (PMID 34252508)
- sanguinarine affects regulation of heart rate, in Embryo, Nonmammalian, Heart (PMID 34252508)
- sanguinarine results in decreased superoxide dismutase activity, in Embryo, Nonmammalian (PMID 34252508)
- sanguinarine affects swim bladder development, in Embryo, Nonmammalian, Air Sacs (PMID 34252508)
- sanguinarine affects vitellogenesis, in Embryo, Nonmammalian, Yolk Sac (PMID 34252508)
